Pathway figure: A Spectrum of Pleiotropic Consequences in Development Due to Changes in a Regulatory Pathway
Paper: A Spectrum of Pleiotropic Consequences in Development Due to Changes in a Regulatory Pathway. Ana E. Escalante, et al. PLoS One. 2012;7(8):e43413. PMC3427377, F1
Candidate Homo sapiens genes, from OCR of the figure and alias matching: TCOF1, LRRC25, PSTK

Caption: A. Regulatory network model of fruA expression. Expression of fruA is a key step in the induction of developmental gene expression and the achievement of multicellular fruiting body formation and sporulation. During vegetative growth, mrpC is transcribed at low levels, using its own product (MrpC) as a transcription factor (positive feedback). When starvation signals trigger the expression of genes in a two component system (TCS) the newly synthesized MrpC is not phosphorylated, but is instead processed to MrpC2, which has a higher affinity for the mrpC and fruA promoter regions . A PSTK network inhibits development by phosphorylating MrpC. B. The Protein Serine-Threonine Kinase (PSTK) network model. PSTK network is thought to consist of at least five kinases (squares) as well as three multikinase associated proteins (Mkaps). Double-headed arrows indicate interactions identified by yeast-two hybrid screens, while gray arrows are characterized phosphorylation pathways . PskA5, a protein kinase activated by PktC2, phosphorylates MrpC, reducing its affinity for both mrpC and fruA promoter regions, and preventing untimely initiation of development. In this paper, PktA2, C2, D1 and D9 were deletion targets. The pskA5 locus is closely linked to that of mrpC/mrpC2 and therefore was not a candidate for in-frame deletion.
